Pathway: isopentenyl diphosphate biosynthesis via DXP pathway
Organism: Caldicellulosiruptor bescii (strain ATCC BAA-1888 / DSM 6725 / KCTC 15123 / Z-1320) (Anaerocellum thermophilum)

Class: Isoprenoid biosynthesis

Sub-pathway: isopentenyl diphosphate from 1-deoxy-D-xylulose 5-phosphate
Step 2 of 6: 2-C-methyl-D-erythritol 4-phosphate cytidylyltransferase, gene ispD (Athe_1522), UniProt B9MJW2, EC 2.7.7.60
  2-C-methyl-D-erythritol 4-phosphate + CTP + H(+) = 4-CDP-2-C-methyl-D-erythritol + diphosphate [RHEA:13429]
  Evidence for the pathway: by sequence model
Step 3 of 6: 4-diphosphocytidyl-2-C-methyl-D-erythritol kinase, gene ispE (Athe_1538), UniProt B9MJX8, EC 2.7.1.148
  4-CDP-2-C-methyl-D-erythritol + ATP = 4-CDP-2-C-methyl-D-erythritol 2-phosphate + ADP + H(+) [RHEA:18437]
  Function: Catalyzes the phosphorylation of the position 2 hydroxy group of 4-diphosphocytidyl-2C-methyl-D-erythritol.
  Evidence for the pathway: by sequence model
Step 4 of 6: 2-C-methyl-D-erythritol 2,4-cyclodiphosphate synthase, gene ispF (Athe_1137), UniProt B9MRD4, EC 4.6.1.12
  4-CDP-2-C-methyl-D-erythritol 2-phosphate = 2-C-methyl-D-erythritol 2,4-cyclic diphosphate + CMP [RHEA:23864]
  Cofactors: a divalent metal cation
  Evidence for the pathway: by sequence model
